MNXR204187: reaction in the MetaNetX namespace

Reaction: acyl-dihydroxyacetone phosphate (MNXM1563897) + NADP(+) (MNXM5) = Lysophosphatidic acid (homo sapiens) (MNXM734214) + NADPH (MNXM738702)
Not balanced or not checked.
Compounds:
- acyl-dihydroxyacetone phosphate (MNXM1563897; vmhM:adhap_hs), C4H4O7P*, charge -2, SMILES [*]C(=O)OCC(=O)COP(=O)([O-])[O-]
- NADP(+) (MNXM5; chebi:58349), C21H25N7O17P3, charge -3, SMILES NC(=O)C1=CC=C[N+]([C@@H]2O[C@H](COP(=O)([O-])OP(=O)([O-])OC[C@H]3O[C@@H](N4C=NC5=C4N=CN=C5N)[C@H](OP(=O)([O-])[O-])[C@@H]3O)[C@@H](O)[C@H]2O)=C1
- Lysophosphatidic acid (homo sapiens) (MNXM734214; biggM:alpa_hs), C21H41O7P, charge 0, SMILES CCCCCCCC/C=C\CCCCCCCC(=O)OCC(O)COP(=O)(O)O
- NADPH (MNXM738702; chebi:57783), C21H26N7O17P3, charge -4, SMILES NC(=O)C1=CN([C@@H]2O[C@H](COP(=O)([O-])OP(=O)([O-])OC[C@H]3O[C@@H](N4C=NC5=C4N=CN=C5N)[C@H](OP(=O)([O-])[O-])[C@@H]3O)[C@@H](O)[C@H]2O)C=CC1

The same reaction in each source database:
- VMH ALPA_HSx: h + acyl-dihydroxyacetone phosphate + Nicotinamide adenine dinucleotide phosphate => Nicotinamide adenine dinucleotide phosphate - reduced + Lysophosphatidic Acid
